SEED subsystem: Transcription factors bacterial

Functional roles, each with the reactions it catalyses.

Transcription termination protein NusA
  (nothing) <=> RNA transcription (rxn13784)

Class: RNA Metabolism > Transcription